Exosomes Derived from Adipose-Derived Mesenchymal Stem Cells on Pyroptosis and Regeneration of Injured Liver
Effects of Exosomes Derived from Adipose-Derived Mesenchymal Stem Cells on Pyroptosis and Regeneration of Injured Liver. Chenxi Piao, et al. Int J Mol Sci. 2022 Oct;23(20):12065. PMC9602906, F8

The mechanism of ADSCs-Exo alleviates pyroptosis and promotes tissue regeneration in the liver, which had ischemia–reperfusion and partial resection injury. The results show that ADSCs-Exo inhibits the NF-κB pathway and activates the Wnt/β-catenin signal pathway. The mechanism may be like that in . Liver injury leads to an inflammatory response that will restrain hepatocyte proliferation if it is too serious. After transplanting ADSCs-Exo, the phosphorylation of NF-κB is inhibited and fails to stimulate the production of inflammation and the activation of GSDMD. On the other hand, ADSCs-Exo can activate the Wnt/β-catenin pathway, and β-catenin translocates into the nucleus, increasing the expression of Cyclin D1 and thereby promoting cell proliferation. Ultimately, ADSCs-Exo play a role in mitigating cell damage and promoting tissue regeneration and functional recovery.

Text mining of the figure suggests these Homo sapiens genes: CTNNB1, TLR4, GSDMD, NLRP3
Text mining of the figure suggests these Mus musculus genes: Ctnnb1, di, Tlr4, Nil, Gsdmd, Nlrp3
